The top three enriched networks of interacting proteins in SBDE-treated THP-1 cells, as determined by IPA
Kinome analyses of inflammatory responses to swine barn dust extract in human bronchial epithelial and monocyte cell lines. Sabari Nath Neerukonda, et al. Innate Immun. 2018 Aug;24(6):366-381. PMC6830909, F4

The top three enriched networks of interacting proteins in SBDE-treated THP-1 cells, as determined by IPA. These networks were defined as: (a) cell signaling, gene expression, cell death, survival (score, 24; 16 differentially phosphorylated proteins); (b) Cellular assembly, organization, cellular function and maintenance, tissue development (score, 24; 16 differentially phosphorylated proteins); (c) Cell death and survival, gastrointestinal disease, hepatic system disease (score, 24; 16 differentially phosphorylated proteins). Proteins represented in green (decreased) and red (increased) were differentially phosphorylated on the kinome array relative to control untreated cells. Proteins shown in white were not present in our data set but were added by IPA due to their connection to the enriched proteins. Scores were calculated from hypergeometric distribution and right-tailed Fisher’s exact test.SBDE: Swine Barn Dust Extracts; IPA: Ingenuity Pathway Analysis.
